CNGC5
Organism: Arabidopsis thaliana
Protein name: Probable cyclic nucleotide-gated ion channel 5

Ligands in cell-cell communication lists:
PAP3 (Purple acid phosphatase 3): listed by PlantPhoneDB; from IntAct; from BIOGRID